# TTLL12 (tubulin tyrosine ligase like 12)

Organism: Homo sapiens
Source: CollecTRI2
Regulator class: candidate transcription cofactor
Content: signed links from curated resources and from text mining of abstracts (ExTRI2); counts in brackets are statements of an increase or a decrease

Repressed targets (1):
- IFNB1 (interferon beta 1): ExTRI2 (0 up, 2 down); PMID 28011935
